Organism: Mus musculus
Source: miRTarBase
Content: experimentally tested microRNA to target interactions; genes are those of the organism named

Weak evidence from HITS-CLIP聽, PMID 24038734 (1):
Map1b

microRNA: hsa-miR-302a-3p
